Organism: Homo sapiens
Source: miRTarBase
Content: experimentally tested microRNA to target interactions; genes are those of the organism named

Weak evidence from HITS-CLIP, PMID 19536157 (2):
FEM1A, GBP4

Weak evidence from HITS-CLIP, PMID 23313552 (1):
- CCDC77 (coiled-coil domain containing 77)

Weak evidence from HITS-CLIP, PMID 27418678 (2):
TRIM38, RAB21

Weak evidence from HITS-CLIP, PMID 28735896 (6):
ANXA6, APOM, HSF2, MMP17, PTPRT, THRB

Weak evidence from PAR-CLIP, PMID 20371350 (4):
MORF4L1 IFT140 MIDN OTUD7B

Weak evidence from PAR-CLIP, PMID 21572407 (2):
TMEM167A, MRE11

Weak evidence from PAR-CLIP, PMID 22012620 (1):
MSI2

Weak evidence from PAR-CLIP, PMID 23446348 (2):
ARHGAP42 MAPK1IP1L

Weak evidence from PAR-CLIP, PMID 23592263 (7):
- CCND1 (cyclin D1)
- FNDC3B (fibronectin type III domain containing 3B)
- KIF21B (kinesin family member 21B)
- MAP3K2 (mitogen-activated protein kinase kinase kinase 2)
- MSN (moesin)
- PDRG1 (p53 and DNA damage regulated 1)
- SUPT16H (SPT16 homolog, facilitates chromatin remodeling subunit)

Weak evidence from PAR-CLIP, PMID 23708386 (1):
ZNF662

Weak evidence from PAR-CLIP, PMID 24398324 (3):
PSMD7, SEMA4C, TXNIP

Weak evidence from PAR-CLIP, PMID 26701625 (11):
CDKN1A GPAT4 HS6ST1 ISY1-RAB43 MICOS10-NBL1 MTMR10 NBL1 NPR1 R3HDM4 RAB43 TMEM41B

Weak evidence from PAR-CLIP, PMID 27292025 (8):
TXNL4B, CDC34, GGCX, IGSF8, GTF3C4, HSD17B13, TGS1, FDXACB1

microRNA: hsa-miR-6500-5p
